# SCTR
Organism: Homo sapiens
Identifier: P47872
Protein name: Secretin receptor

Regulation collected from pathway and interaction resources:
1. SCT (Secretin) activates SCTR [CellChatDB, CellPhoneDB, CellTalkDB, Fantom5, Guide2Pharma, HINT, HPMR, HPRD, KEGG, Ramilowski2015, STRING, Wang, connectomeDB2020, iTALK, scConnect; PMID 7782300, 7612008, 8579602, 9440501, 32811827, 33008599]
2. VIP (VIP peptides) activates SCTR [CellChatDB, CellPhoneDB, CellTalkDB, Fantom5, Guide2Pharma, Ramilowski2015, connectomeDB2020, iTALK, scConnect; PMID 21597914, 8390245, 1646711]
3. CALM1 (Calmodulin-1) acts on SCTR [CellTalkDB, Fantom5, HPRD, iTALK; PMID 32196115, 15670850]
4. ADCYAP1 (Pituitary adenylate cyclase-activating polypeptide) acts on SCTR [CellTalkDB, Fantom5, HPRD, ICELLNET, Ramilowski2015, connectomeDB2020, iTALK; PMID 1335692]
5. CPAMD8 (C3 and PZP-like alpha-2-macroglobulin domain-containing protein 8) acts on SCTR [CellTalkDB, Cellinker, Fantom5, HPRD, Ramilowski2015, connectomeDB2020, iTALK; PMID 1335692]
6. PRKCA (Protein kinase C alpha type) acts on SCTR [HPRD, PhosphoPoint; PMID 9506976]
7. SP1 (Transcription factor Sp1) induces transcription of SCTR [DoRothEA-A, ExTRI, GEREDB, HTRI, HTRIdb, TRRUST, DoRothEA confidence A; PMID 14645499, 23168245]
8. AR (Androgen receptor) regulates transcription of SCTR [HTRIdb; PMID 20610535]
9. HIF1A (Hypoxia-inducible factor 1-alpha) regulates transcription of SCTR [HTRIdb; PMID 19828020]
10. SP3 (Transcription factor Sp3) induces transcription of SCTR [DoRothEA-A, HTRI, HTRIdb, TRRUST, DoRothEA confidence A; PMID 14645499]
11. Gas5 acts on SCTR [ncRDeathDB; PMID 25377354]

Intercellular roles and location: adhesion, cell adhesion, cell surface, extracellular, intracellular, plasma membrane, plasma membrane transmembrane, receptor, transmembrane